Left side:
- octanedioyl-CoA [octanedioyl-CoA(5−)]: CHEBI:76317; formula C29H43N7O19P3S, charge -5; SMILES CC(C)(COP(=O)([O-])OP(=O)([O-])OC[C@H]1O[C@@H](n2cnc3c(N)ncnc32)[C@H](O)[C@@H]1OP(=O)([O-])[O-])[C@@H](O)C(=O)NCCC(=O)NCCSC(=O)CCCCCCC(=O)[O-]
- O2 [dioxygen]: CHEBI:15379; formula O2, charge 0; SMILES O=O
Right side:
- (2E)-octenedioyl-CoA [trans-2-octenedioyl-CoA(5−)]: CHEBI:76330; formula C29H41N7O19P3S, charge -5; SMILES CC(C)(COP(=O)([O-])OP(=O)([O-])OC[C@H]1O[C@@H](n2cnc3c(N)ncnc32)[C@H](O)[C@@H]1OP(=O)([O-])[O-])[C@@H](O)C(=O)NCCC(=O)NCCSC(=O)/C=C/CCCCC(=O)[O-]
- H2O2 [hydrogen peroxide]: CHEBI:16240; formula H2O2, charge 0; SMILES OO
Reaction SMILES (left to right): CC(C)(COP(=O)([O-])OP(=O)([O-])OC[C@H]1O[C@@H](N2C=NC3=C2N=CN=C3N)[C@H](O)[C@@H]1OP(=O)([O-])[O-])[C@@H](O)C(=O)NCCC(=O)NCCSC(=O)CCCCCCC(=O)[O-].O=O>>CC(C)(COP(=O)([O-])OP(=O)([O-])OC[C@H]1O[C@@H](N2C=NC3=C2N=CN=C3N)[C@H](O)[C@@H]1OP(=O)([O-])[O-])[C@@H](O)C(=O)NCCC(=O)NCCSC(=O)/C=C/CCCCC(=O)[O-].[H]OO[H]
Status: approved, chemically balanced.

Literature: PMID:24075987, PMID:2705528

These participants make up RHEA:22952: octanedioyl-CoA + O2 = (2E)-octenedioyl-CoA + H2O2
Gene Ontology function: GO:0003997 acyl-CoA oxidase activity
Specific form of: a 2,3-saturated acyl-CoA + O2 = a (2E)-enoyl-CoA + H2O2 (RHEA:38959)
